Text mining of the figure suggests these Mus musculus genes: wn, Om, Ng

Caption: Pyrolysis pathway of SAL (a), CLB (b), and RAC (c) standards.
Paper: Determination of the Metabolites and Metabolic Pathways for Three β-Receptor Agonists in Rats Based on LC-MS/MS. Ying Liang, et al. Animals (Basel). 2022 Aug;12(15):1885. PMC9332168, F2
Pathway figure: Determination of the Metabolites and Metabolic Pathways for Three Beta-Receptor Agonists in Rats Based on LC-MS/MS
